L-Theanine (cpd00772) in ModelSEED biochemistry

formula C7H14N2O3, charge 0, mass 174.0; SMILES CCNC(=O)CC[C@H]([NH3+])C(=O)[O-]; InChIKey DATAGRPVKZEWHA-YFKPBYRVSA-N

Synonyms: (2S)-2-azaniumyl-5-(ethylamino)-5-oxopentanoate; N(5)-ethyl-L-glutamine; N5-Ethyl-L-glutamine; N5-ethyl-L-glutamine; N5-ethylglutamine; gamma-glutamyl-ethylamide; gamma-glutamylethylamide; theanine

KEGG C01047; MetaCyc CPD-9384; ChEBI 58128

Formed in:
- ATP + L-Glutamate + Ethylamine <=> ADP + Phosphate + H+ + L-Theanine (rxn02096, EC 6.3.1.6)
Consumed in:
- H2O + L-Theanine <=> L-Glutamate + Ethylamine (rxn02097, EC 3.5.1.65)